FUT10: pathway-derived functional interactions
Reactome functional interaction network. Organism: Homo sapiens.

FUT10 acts on [catalysis] EMID1, MMRN1, MMRN2.